Signed pathway graph from BioCarta. Organism: Homo sapiens.

- PIP2 activates or gives rise to (+) IP3; DAG
- IP3 activates or gives rise to (+) Ca2+
- Ca2+ activates or gives rise to (+) PKC
- guanosine 5`-triphosphate activates or gives rise to (+) nucleoside diphosphate; HRAS
- EGF/EGF-R is a complex of EGFR, EGF
- EGF/EGF-R activates or gives rise to (+) STAT3; PI3K; RASA1; PLCG1; JAK1; SHC/GRB2/SOS-1; STAT1
- SHC/GRB2/SOS-1 activates or gives rise to (+) HRAS
- PLCG1 activates or gives rise to (+) DAG
- DAG activates or gives rise to (+) PKC
- PKC activates or gives rise to (+) ELK1
- RASA1 activates or gives rise to (+) HRAS
- HRAS activates or gives rise to (+) MAP3K1; nucleoside diphosphate
- MAP3K1 activates or gives rise to (+) MAP2K1; MAP2K4
- MAP2K4 activates or gives rise to (+) MAPK8
- STAT1/STAT3 is a complex of STAT3, STAT1
- STAT1/STAT3 activates or gives rise to (+) STAT1/STAT3
- STAT3/STAT3 is a complex of STAT3
- STAT3/STAT3 activates or gives rise to (+) STAT3/STAT3

Genes (15): EGF, EGFR, ELK1, GRB2, HRAS, JAK1, MAP2K1, MAP2K4, MAP3K1, MAPK8, PLCG1, PRRT2, RASA1, STAT1, STAT3

Pathway: egf signaling pathway